Glycan: (GlcNAc)2 (Man)4 (Asn)1
KEGG glycan G10805

[Properties]
- Mass: 1055 (Asn)
- Composition: (GlcNAc)2 (Man)4 (Asn)1

[Cross-references]
- CCSD
- GlyTouCan: G56014GC
- JCGGDB: JCGG-STR000138
